Pathway figure: SPION-induced toxicity at cellular level
Paper: Potential toxicity of superparamagnetic iron oxide nanoparticles (SPION). Neenu Singh, et al. Nano Rev. 2010;1:10.3402/nano.v1i0.5358. PMC3215220, Fig. 5
Text mining of the figure suggests these Homo sapiens genes: KLK4, KLK10, KLK2, KLK6, CYTH1, KLK7, KLK14, PRKCI, KLK3, PRKCQ, KLK13, A4GALT, KLK11, KLK1, KLK15, PRKCH, KLK9, PRKD3, CDK2, CDK4, PRKCG, PRKCB, KLK5, KLK8, PRKCA, KLKB1, KLK12, PRKCD, PRKCZ, PRKCE

Caption: Schematic representation of SPION-induced toxicity at cellular level. SPION may cause direct DNA damage or result in the generation of oxidative radicals that in turn have the potential to cause DNA damage (indirect), have an impact on actin cytoskeleton by modulating the Akt signalling pathway, and also alter the expression of various genes such as those involved in cell cycle regulation, iron homeostasis and pancreatic functioning.
